Pathway: L-arginine degradation via AST pathway
Organism: Pseudomonas entomophila (strain DSM 28517 / CCUG 61470 / CECT 7985 / L48)

Class: Amino-acid degradation

Sub-pathway: L-glutamate and succinate from L-arginine
Step 2 of 5: N-succinylarginine dihydrolase, gene astB (PSEEN3878), UniProt Q1I6Z6, EC 3.5.3.23
  N(2)-succinyl-L-arginine + 2 H2O + 2 H(+) = N(2)-succinyl-L-ornithine + 2 NH4(+) + CO2 [RHEA:19533]
  Evidence for the pathway: by sequence model
Step 4 of 5: N-succinylglutamate 5-semialdehyde dehydrogenase, gene astD (PSEEN3879), UniProt Q1I6Z5, EC 1.2.1.71
  N-succinyl-L-glutamate 5-semialdehyde + NAD(+) + H2O = N-succinyl-L-glutamate + NADH + 2 H(+) [RHEA:10812]
  Evidence for the pathway: by sequence model
